A KEGG ortholog group

[Reactions catalysed]
1-Phosphatidyl-D-myo-inositol + H2O <=> Inositol 1-phosphate + 1,2-Diacyl-sn-glycerol (R03332)
1-Phosphatidyl-D-myo-inositol 4,5-bisphosphate + H2O <=> D-myo-Inositol 1,4,5-trisphosphate + 1,2-Diacyl-sn-glycerol (R03435)
1-Phosphatidyl-1D-myo-inositol 4-phosphate + H2O <=> 1D-myo-Inositol 1,4-bisphosphate + 1,2-Diacyl-sn-glycerol (R10952)

[Pathways]
Inositol phosphate metabolism (map00562)
Metabolic pathways (map01100)
Rap1 signaling pathway (map04015)
Calcium signaling pathway (map04020)
cGMP-PKG signaling pathway (map04022)
Chemokine signaling pathway (map04062)
Phosphatidylinositol signaling system (map04070)
Sphingolipid signaling pathway (map04071)
Phospholipase D signaling pathway (map04072)
Hormone signaling (map04081)
Neuroactive ligand signaling (map04082)
Adrenergic signaling in cardiomyocytes (map04261)
Vascular smooth muscle contraction (map04270)
Wnt signaling pathway (map04310)
Axon regeneration (map04361)
Apelin signaling pathway (map04371)
Gap junction (map04540)
Platelet activation (map04611)
Neutrophil extracellular trap formation (map04613)
NOD-like receptor signaling pathway (map04621)
Circadian entrainment (map04713)
Long-term potentiation (map04720)
Retrograde endocannabinoid signaling (map04723)
Glutamatergic synapse (map04724)
Cholinergic synapse (map04725)
Serotonergic synapse (map04726)
Dopaminergic synapse (map04728)
Long-term depression (map04730)
Taste transduction (map04742)
Phototransduction - fly (map04745)
Inflammatory mediator regulation of TRP channels (map04750)
map04900 (map04900)
Insulin secretion (map04911)
GnRH signaling pathway (map04912)
Estrogen signaling pathway (map04915)
Melanogenesis (map04916)
Thyroid hormone synthesis (map04918)
Thyroid hormone signaling pathway (map04919)
Oxytocin signaling pathway (map04921)
Glucagon signaling pathway (map04922)
Renin secretion (map04924)
Aldosterone synthesis and secretion (map04925)
Relaxin signaling pathway (map04926)
Cortisol synthesis and secretion (map04927)
Parathyroid hormone synthesis, secretion and action (map04928)
GnRH secretion (map04929)
AGE-RAGE signaling pathway in diabetic complications (map04933)
Cushing syndrome (map04934)
Growth hormone synthesis, secretion and action (map04935)
Endocrine and other factor-regulated calcium reabsorption (map04961)
Salivary secretion (map04970)
Gastric acid secretion (map04971)
Pancreatic secretion (map04972)
Carbohydrate digestion and absorption (map04973)
Alzheimer disease (map05010)
Huntington disease (map05016)
Spinocerebellar ataxia (map05017)
Pathways of neurodegeneration - multiple diseases (map05022)
Shigellosis (map05131)
Chagas disease (map05142)
African trypanosomiasis (map05143)
Amoebiasis (map05146)
Human cytomegalovirus infection (map05163)
Pathways in cancer (map05200)
Diabetic cardiomyopathy (map05415)
Lipid and atherosclerosis (map05417)

[Modules]
Inositol phosphate metabolism, PI=> PIP2 => Ins(1,4,5)P3 => Ins(1,3,4,5)P4 (M00130)

[Diseases]
Early infantile epileptic encephalopathy (H00606)
Malignant migrating partial seizures in infancy (H01815)
Auriculocondylar syndrome (H01884)
Spondylometaphyseal dysplasia (H02185)

[Functional classification]
KEGG Orthology (KO) > Brite Hierarchies > Protein families: genetic information processing > Membrane trafficking
Enzymes > 3. Hydrolases > 3.1  Acting on ester bonds > 3.1.4  Phosphoric-diester hydrolases > 3.1.4.11  phosphoinositide phospholipase C
Membrane trafficking > Exocytosis > Calcium ion-dependent exocytosis > Phospholipases
Membrane trafficking > Endocytosis > Macropinocytosis > Phospholipase C

Name of this ortholog: phosphatidylinositol phospholipase C, beta
KEGG ortholog K05858
Symbol: PLCB
EC: 3.1.4.11

[Genes in model organisms]
Homo sapiens (human): PLCB1, PLCB2, PLCB3, PLCB4
Mus musculus (house mouse): Plcb1, Plcb2, Plcb3, Plcb4
Drosophila melanogaster (fruit fly): norpA, Plc21C
Caenorhabditis elegans (nematode): egl-8
Rattus norvegicus (rat): Plcb1, Plcb4, Plcb3, Plcb2
Danio rerio (zebrafish): plcb3, plcb1l, plcb4a, plcb1, plcb4b, plcb2

[Cross-references]
GO: 0004435

[References]
Caricasole A et al. Cloning and characterization of the human phosphoinositide-specific phospholipase C-beta 1 (PLC beta 1). Biochim Biophys Acta 1517:63-72 (2000) doi:10.1016/S0167-4781(00)00260-8
Park D et al. Cloning, sequencing, expression, and Gq-independent activation of phospholipase C-beta 2. J Biol Chem 267:16048-55 (1992) PMID:1644792
Carozzi AJ et al. Identification, purification and characterization of a novel phosphatidylinositol-specific phospholipase C, a third member of the beta subfamily. Eur J Biochem 210:521-9 (1992) PMID:1333955
Alvarez RA et al. cDNA sequence and gene locus of the human retinal phosphoinositide-specific phospholipase-C beta 4 (PLCB4). Genomics 29:53-61 (1995) PMID:8530101
